Organism: Mus musculus
Source: TRRUST v2
Content: regulatory links found by sentence-based text mining and checked by hand

Targets, direction not stated (4):
- Sox4 (SRY (sex determining region Y)-box 4): PMID 20404135
- Ptprc (protein tyrosine phosphatase receptor type C): PMID 20404135
- Rarb (retinoic acid receptor, beta): PMID 15634700
- Cd34 (CD34 antigen): PMID 20404135

Transcription factor: Hoxb4 (homeobox B4)
